A simplified scheme to illustrate the dual roles played by KIF7 in Indian Hedgehog (IHh) signaling and chondrocytes development
A mutation in KIF7 is responsible for the autosomal recessive syndrome of macrocephaly, multiple epiphyseal dysplasia and distinctive facial appearance. Bassam R Ali, et al. Orphanet J Rare Dis. 2012;7:27-27. PMC3492204, F5

A simplified scheme to illustrate the dual roles played by KIF7 in Indian Hedgehog (IHh) signaling and chondrocytes development. In chondrocytes Hedgehog (Hh) signaling pathway is initiated by the IHh ligand binding to PTC, which releases the inhibition of SMO. KIF7 positively modulates IHh pathway activity during development through downregulation of SUFU (indicated by thin straight line). SUFU is a known negative regulator of IHh pathway that prevents GLI-mediated transcription for the genes responsible for chondrocytes proliferation and differentiation during development. In the absence of KIF7, SUFU becomes uninhibited and exerts higher levels of suppression on GLI-mediated transcription (indicated by thick straight line). In the absence of SUFU, KIF7 negatively regulates IHh signaling to a lesser extent by inhibiting GLI-mediated transcription by undefined mechanism (indicated by dashed line). ECM: extracellular matrix. Adapted from Hsu et al.[].

Candidate Homo sapiens genes, from OCR of the figure and alias matching: IHH, SMO, KIF7
